Organism: Homo sapiens

Regulation collected from pathway and interaction resources:
E2F4 (Transcription factor E2F4) inhibits [this gene product] [ACSN, SPIKE; PMID 16135806, 18319725]
MYC (Myc proto-oncogene protein) induces transcription of [this gene product] [DoRothEA-A, HTRI, HTRIdb, RegNetwork, TFactS, TRED, DoRothEA confidence A; PMID 12747840, 12808131, 18414489]
E2F4 (Transcription factor E2F4) induces transcription of [this gene product] [DoRothEA-A, HTRI, HTRIdb, PAZAR, RegNetwork, TRED, DoRothEA confidence A; PMID 11799066, 17531812]
AR (Androgen receptor) regulates transcription of [this gene product] [HTRIdb; PMID 20610535]
ESR1 (Estrogen receptor) regulates transcription of [this gene product] [HTRIdb; PMID 18414489]
STAT6 (Signal transducer and activator of transcription 6) regulates transcription of [this gene product] [PAZAR; PMID 21828071]
hsa-miR-197 targets the mRNA of [this gene product] [miRTarBase; PMID 24123340]
hsa-miR-9 targets the mRNA of [this gene product] [miRTarBase; PMID 24123340]
Small molecules without a cited paper, each acts on [this gene product]: 135410875, 31703, 60750 [CancerDrugsDB]
Binding partners, no direction known: [this gene product] [HINT, HPRD; PMID 10828945, 30839287, 9519408]

Intercellular roles and location: intracellular

Target: MTHFD1
Identifier: P11586
Protein name: C-1-tetrahydrofolate synthase, cytoplasmic